Pathway figure: Stachybotrys chartarum—A Hidden Treasure: Secondary Metabolites, Bioactivities, and Biotechnological Relevance
Paper: Stachybotrys chartarum—A Hidden Treasure: Secondary Metabolites, Bioactivities, and Biotechnological Relevance. Sabrin R. M. Ibrahim, et al. J Fungi (Basel). 2022 May;8(5):504. PMC9144806, S7

Caption: Biosynthetic pathway of chartarlactams Q–T (101–104) and stachyin B (109) [,].
